Oxidative Phosphorylation in an organism that the file does not name
Subsystem of Published model iPP668, a genome-scale metabolic model of an organism that the file does not name. It holds 9 reactions.
The model file names no subsystems; reactions are grouped by the subsystem or pathway that their identifiers have in BiGG, VMH, KEGG or MetaCyc, so a group may be only a fragment of its pathway.

reaction | equation | compartment | EC | gene rule | PMID
ATP synthase  Golgi Apparatus | adp [Golgi] + 3 h [cytoplasm] + pi [Golgi] => atp [Golgi] + h2o [Golgi] + 2 h [Golgi] | several | 3.6.3.14 | - | -
ATP synthase  mitochondrial | adp [mitochondria] + 3 h [cytoplasm] + pi [mitochondria] => atp [mitochondria] + h2o [mitochondria] + 2 h [mitochondria] | several | 3.6.3.14 | - | -
ATP synthase  vacuole | adp [vacuole] + 3 h [cytoplasm] + pi [vacuole] => atp [vacuole] + h2o [vacuole] + 2 h [vacuole] | several | 3.6.3.14 | - | -
Fumarate reductase | fadh2 + fum => fad + succ | mitochondria | 1.3.5.1 | - | -
Inorganic diphosphatase | h2o + ppi => h + 2 pi | mitochondria | 3.6.1.1 | - | -
Thioredoxin reductase (NADPH) | h + nadph + trdox => nadp + trdrd | cytoplasm | 1.6.4.5, 1.8.1.9 | - | -
Cytochrome c peroxidase  mitochondrial | 2 focytc + h2o2 => 2 ficytc + 2 h2o | mitochondria | - | - | -
Ubiquinol 6 cytochrome c reductase | 2 ficytc [mitochondria] + 2 h [mitochondria] + q6h2 [mitochondria] => 2 focytc [mitochondria] + 4 h [cytoplasm] + q6 [mitochondria] | several | - | - | -
Cytochrome c oxidase  mitochondrial | 4 focytc [mitochondria] + 8 h [mitochondria] + o2 [mitochondria] => 4 ficytc [mitochondria] + 2 h2o [mitochondria] + 4 h [cytoplasm] | several | - | - | -